JAK/STAT Signalling pathway
Navigating the Molecular Signaling: Deciphering Cancer Stem Cell Self-Renewal Pathways. Seyed Nasser Hoseinian, et al. Int J Mol Cell Med. 2025;14(2). PMC12321308, F1

JAK/STAT Signalling pathway. On the left phosphorylation of JAK after activation of Cytokine receptor IL6 and homodimerization of STAT proteins leads to changes in gene expression and cellular responses, which promote cancer cell survival and proliferation. In physiological conditions, this pathway is regulated through a negative feedback, as shown above, which suppresses the excessive activation of the JAK. On the right, the JAKV617F mutated form of JAK is shown, which is in active mode regardless of cytokine-receptor binding and is resistant to SOCS3 negative regulation. This mutation is detected in Myeloproliferative neoplasm. Bottom right, Mitochondrial STAT can reduce the Radical Oxygen Species production. (Created with BioRender.com)

Text mining of the figure suggests these Homo sapiens genes: SOCS1, STAT5A, STAT5B, SOAT1, STAT1, STAT2, STAT3, STAT4, STAT6, JAK1, JAK2, JAK3, TYK2, CISH, IL6, PTPN11, SOCS3
